Dehydrogenation: reactions of human microbiome metabolites

Source: MiMeDB, the Microbial Metabolites Database

Reactions (main precursor => main product)
Hydroxyacetone => (S)-Propane-1,2-diol; enzyme: Glycerol dehydrogenase; found in 1 microbe, among them Escherichia coli; source PathBank
Pyruvic acid => Carbon dioxide; enzyme: Pyruvate dehydrogenase E1 component; found in 1 microbe, among them Escherichia coli; source PathBank
Coenzyme A => Acetyl-CoA; enzyme: Dihydrolipoyllysine-residue acetyltransferase component of pyruvate dehydrogenase complex; found in 1 microbe, among them Escherichia coli; source PathBank
NAD => Hydrogen Ion; enzyme: Dihydrolipoyl dehydrogenase; found in 1 microbe, among them Escherichia coli; source PathBank
D-Lactic acid => Pyruvic acid; enzyme: Quinone-dependent D-lactate dehydrogenase; found in 1 microbe, among them Escherichia coli; source PathBank
Pyruvic acid => Acetic acid; enzyme: Pyruvate dehydrogenase [ubiquinone]; found in 1 microbe, among them Escherichia coli; source PathBank
Hypoxanthine => Xanthine; enzyme: Putative xanthine dehydrogenase molybdenum-binding subunit XdhA; found in 1 microbe, among them Escherichia coli; source PathBank
Xanthine => Uric acid; enzyme: Putative xanthine dehydrogenase molybdenum-binding subunit XdhA; found in 1 microbe, among them Escherichia coli; source PathBank
Oxoglutaric acid => Carbon dioxide; enzyme: 2-oxoglutarate dehydrogenase E1 component; found in 1 microbe, among them Escherichia coli; source PathBank
Succinyl-CoA => Coenzyme A; enzyme: Dihydrolipoyllysine-residue succinyltransferase component of 2-oxoglutarate dehydrogenase complex; found in 1 microbe, among them Escherichia coli; source PathBank
L-Glutamic-gamma-semialdehyde => L-Glutamic acid; enzyme: Aldehyde dehydrogenase 2, mitochondrial; found in 1 microbe; source PathBank
L-Proline => 1-Pyrroline-5-carboxylic acid; enzyme: Aldehyde dehydrogenase 2, mitochondrial; found in 1 microbe; source PathBank
Oxalacetic acid => Malic acid; enzyme: Malate dehydrogenase, cytoplasmic; found in 1 microbe; source PathBank
L-Glutamic acid => Oxoglutaric acid; enzyme: NAD-specific glutamate dehydrogenase; found in 1 microbe; source PathBank
Oxoglutaric acid => L-Glutamic acid; enzyme: NADP-specific glutamate dehydrogenase 1; found in 1 microbe
Oxoglutaric acid => L-Glutamic acid; enzyme: NADP-specific glutamate dehydrogenase 2; found in 1 microbe; source PathBank
L-Glutamic acid => Oxoglutaric acid; enzyme: NAD-specific glutamate dehydrogenase; found in 1 microbe
Succinic acid semialdehyde => Succinic acid; enzyme: Succinate-semialdehyde dehydrogenase [NADP(+)]; found in 1 microbe; source PathBank
3-Aminopropionaldehyde => beta-Alanine; enzyme: Aldehyde dehydrogenase [NAD(P)+] 2; found in 1 microbe; source PathBank
Succinic acid semialdehyde => Succinic acid; enzyme: Delta-1-pyrroline-5-carboxylate dehydrogenase, mitochondrial; found in 1 microbe; source PathBank
L-Aspartate-semialdehyde => L-Homoserine; enzyme: Homoserine dehydrogenase; found in 1 microbe; source PathBank
L-Aspartyl-4-phosphate => L-Aspartate-semialdehyde; enzyme: Aspartate-semialdehyde dehydrogenase; found in 1 microbe; source PathBank
D-Glyceraldehyde 3-phosphate => Glyceric acid 1,3-biphosphate; enzyme: Glyceraldehyde-3-phosphate dehydrogenase 1; found in 1 microbe; source PathBank
Sorbitol => keto-D-fructose; enzyme: Sorbitol dehydrogenase 1; found in 1 microbe; source PathBank
3-Phosphoglyceric acid => Phosphohydroxypyruvic acid; enzyme: D-3-phosphoglycerate dehydrogenase 1; found in 1 microbe; source PathBank
Acetaldehyde => Hydrogen Ion; enzyme: Magnesium-activated aldehyde dehydrogenase, cytosolic; found in 1 microbe; source PathBank
Acetaldehyde => Hydrogen Ion; enzyme: Potassium-activated aldehyde dehydrogenase, mitochondrial; found in 1 microbe; source PathBank
(3R)-3-hydroxy-stearoyl-CoA => (2E)-Octadecenoyl-CoA; enzyme: Peroxisomal hydratase-dehydrogenase-epimerase; found in 1 microbe; source PathBank
(3R)-3-hydroxy-arachidoyl-CoA => (2E)-eicosenoyl-CoA; enzyme: Peroxisomal hydratase-dehydrogenase-epimerase; found in 1 microbe; source PathBank
(3R)-3-hydroxy-docosanoyl-CoA => trans-docos-2-enoyl-CoA; enzyme: Peroxisomal hydratase-dehydrogenase-epimerase; found in 1 microbe; source PathBank
(3R)-hydroxytetracosanoyl-CoA => (2E)-lignocerenoyl-CoA; enzyme: Peroxisomal hydratase-dehydrogenase-epimerase; found in 1 microbe; source PathBank
(3R)-hydroxyhexacosanoyl-CoA => (2E)-cerotenoyl-CoA; enzyme: Peroxisomal hydratase-dehydrogenase-epimerase; found in 1 microbe; source PathBank
Dihydroxyacetone => Glycerol; enzyme: Glycerol 2-dehydrogenase (NADP(+)); found in 1 microbe, among them Saccharomyces cerevisiae; source PathBank
Glycerol => D-Glyceraldehyde; enzyme: NADP-dependent alcohol dehydrogenase 7; found in 1 microbe, among them Saccharomyces cerevisiae; source PathBank
Glyceric acid => D-Glyceraldehyde; enzyme: Aldehyde dehydrogenase [NAD(P)+] 2; found in 1 microbe; source PathBank
Malic acid => Oxalacetic acid; enzyme: Malate dehydrogenase, cytoplasmic; found in 1 microbe; source PathBank
(1R,2S)-homoisocitrate => Oxoadipic acid; enzyme: Homoisocitrate dehydrogenase, mitochondrial; found in 1 microbe; source PathBank
L-Glutamic acid => Saccharopine; enzyme: Saccharopine dehydrogenase [NADP(+), L-glutamate-forming]; found in 1 microbe
Saccharopine => L-Lysine; enzyme: Saccharopine dehydrogenase [NAD(+), L-lysine-forming]; found in 1 microbe; source PathBank
Phenylacetaldehyde => 2-Phenylethanol; enzyme: NADP-dependent alcohol dehydrogenase 7; found in 1 microbe; source PathBank
Prephenate => 4-Hydroxyphenylpyruvic acid; enzyme: Prephenate dehydrogenase [NADP(+)]; found in 1 microbe, among them Saccharomyces cerevisiae; source PathBank
4-Hydroxyphenylacetaldehyde => Tyrosol; enzyme: NADP-dependent alcohol dehydrogenase 7; found in 1 microbe; source PathBank
Indoleacetaldehyde => Tryptophol; enzyme: NADP-dependent alcohol dehydrogenase 7; found in 1 microbe; source PathBank
D-Lactic acid => Ferrocytochrome c; enzyme: D-lactate dehydrogenase [cytochrome] 1, mitochondrial; found in 1 microbe; source PathBank
Acetaldehyde => Ethanol; enzyme: NADP-dependent alcohol dehydrogenase 7; found in 1 microbe; source PathBank
Thiamine pyrophosphate => 2-(a-Hydroxyethyl)thiamine diphosphate; enzyme: Pyruvate dehydrogenase complex protein X component, mitochondrial; found in 1 microbe; source PathBank
2-(a-Hydroxyethyl)thiamine diphosphate => Thiamine pyrophosphate; enzyme: Pyruvate dehydrogenase complex protein X component, mitochondrial; found in 1 microbe
Coenzyme A => Acetyl-CoA; enzyme: Pyruvate dehydrogenase complex protein X component, mitochondrial; found in 1 microbe; source PathBank
Oxoglutaric acid => L-2-Hydroxyglutaric acid; enzyme: L-2-hydroxyglutarate dehydrogenase, mitochondrial; found in 1 microbe; source PathBank
Oxoglutaric acid => D-2-Hydroxyglutaric acid; enzyme: D-2-hydroxyglutarate dehydrogenase, mitochondrial; found in 1 microbe; source PathBank
Inosinic acid => Xanthylic acid; enzyme: Putative inosine-5'-monophosphate dehydrogenase 1; found in 1 microbe; source PathBank
4β-methyl-4α-carboxy-cholesta-8,24-dien-3β-ol => 3-Keto-4-methylzymosterol; enzyme: Sterol-4-alpha-carboxylate 3-dehydrogenase ERG26, decarboxylating; found in 1 microbe; source PathBank
4α-carboxy-5α-cholesta-8,24-dien-3β-ol => zymosterol intermediate 2; enzyme: Sterol-4-alpha-carboxylate 3-dehydrogenase ERG26, decarboxylating; found in 1 microbe; source PathBank
D-Erythrose 4-phosphate => 4-Phospho-D-erythronate; enzyme: Glyceraldehyde-3-phosphate dehydrogenase 1; found in 1 microbe; source PathBank
4-Phospho-D-erythronate => 2-Oxo-3-hydroxy-4-phosphobutanoic acid; enzyme: Formate dehydrogenase 2; found in 1 microbe; source PathBank
isobutyraldehyde => Isobutanol; enzyme: NADP-dependent alcohol dehydrogenase 7; found in 1 microbe; source PathBank
3-methylbutanal => isoamylol; enzyme: NADP-dependent alcohol dehydrogenase 7; found in 1 microbe; source PathBank
2-Methylbutanal => 2-methylbutan-1-ol; enzyme: NADP-dependent alcohol dehydrogenase 7; found in 1 microbe; source PathBank
Glycerone phosphate => Glycerol 3-phosphate; enzyme: Glycerol-3-phosphate dehydrogenase [NAD(+)] 2, mitochondrial; found in 1 microbe; source PathBank
Isocitric acid => Oxoglutaric acid; enzyme: Isocitrate dehydrogenase [NADP], mitochondrial; found in 1 microbe; source PathBank
Isocitric acid => Oxoglutaric acid; enzyme: Isocitrate dehydrogenase [NADP] cytoplasmic; found in 1 microbe; source PathBank
Isocitric acid => Oxoglutaric acid; enzyme: Isocitrate dehydrogenase [NADP]; found in 1 microbe; source PathBank
Oxoglutaric acid => L-Glutamic acid; enzyme: NADP-specific glutamate dehydrogenase 1; found in 1 microbe, among them Saccharomyces cerevisiae; source PathBank
Oxoglutaric acid => L-Glutamic acid; enzyme: NADP-specific glutamate dehydrogenase 2; found in 1 microbe, among them Saccharomyces cerevisiae; source PathBank
Dihydroxyacetone phosphate => Glycerol 3-phosphate; enzyme: Glycerol-3-phosphate dehydrogenase [NAD(+)] 2, mitochondrial; found in 1 microbe; source PathBank
NAD => Hydrogen Ion; enzyme: NAD-dependent alcohol dehydrogenase; found in 84 microbes, among them Sulfolobus solfataricus, Sulfolobus sp. RC3, Sulfolobus acidocaldarius, Sulfolobus tokodaii, Escherichia coli, Zymomonas mobilis, Mycobacterium tuberculosis, Sinorhizobium meliloti, Geobacillus stearothermophilus, Cupriavidus necator, Pseudomonas sp., acetobutylicum, Photobacterium damselae, Haemophilus influenzae, Rhodobacter sphaeroides, Synechocystis sp. PCC 6803, Ralstonia eutropha, Staphylococcus aureus, Shigella sonnei, Staphylococcus epidermidis, Mycobacterium bovis, Saccharomyces cerevisiae, Aspergillus sp. MF297-2, Yarrowia lipolytica, Bipolaris maydis, Scheffersomyces stipitis, Candida albicans, Schizosaccharomyces pombe, Aspergillus nidulans, Kluyveromyces lactis, Aspergillus flavus, Kluyveromyces marxianus, Saccharomyces pastorianus, Neurospora crassa; source RHEA
Water => Hydrogen Ion; enzyme: NADP/NAD-dependent aldehyde dehydrogenase PuuC; found in 6 microbes, among them Escherichia coli, Geobacillus stearothermophilus, Vibrio harveyi, Paenarthrobacter nicotinovorans, Saccharomyces cerevisiae; source RHEA
NAD => Hydrogen Ion; enzyme: Aryl-alcohol dehydrogenase; found in 3 microbes, among them Pseudomonas putida, Acinetobacter guillouiae, Bacteroides fragilis; source RHEA
alpha-Ketoglutarate => Carbon dioxide; enzyme: Multifunctional 2-oxoglutarate metabolism enzyme; found in 87 microbes, among them Mycobacterium ulcerans, Mycobacterium smegmatis, Mycobacterium bovis, Mycobacterium vanbaalenii, Mycobacterium sp. KMS, Mycobacterium sp. JLS, Staphylococcus aureus, Mycobacterium tuberculosis, Brucella ovis, Ochrobactrum anthropi, Bacillus cytotoxicus, amyloliquefaciens, Bacillus pumilus, Brucella canis, Bacillus weihenstephanensis, Brucella suis, Brucella abortus, Bacillus cereus, Brucella melitensis, Bacillus anthracis, Exiguobacterium sp. AT1b, Geobacillus sp. WCH70, Escherichia coli, Azotobacter vinelandii, Bacillus subtilis, Haemophilus influenzae, burnetii, Buchnera aphidicola, Mycobacterium sp. MCS, Rickettsia bellii, Staphylococcus saprophyticus, Staphylococcus haemolyticus, Rickettsia felis, Ralstonia eutropha, Staphylococcus epidermidis, Geobacillus kaustophilus, Bacillus clausii, Bacillus licheniformis, Rickettsia typhi, Bacillus thuringiensis, Leptospira interrogans serovar Copenhageni str. Fiocruz L1-130, Mycobacterium avium, Oceanobacillus iheyensis, Leptospira interrogans serovar Lai str. 56601, Corynebacterium glutamicum, Rickettsia conorii, Mycobacterium leprae, Bacillus halodurans, Rickettsia prowazekii, Schizosaccharomyces pombe, Saccharomyces cerevisiae; source RHEA
alpha-Ketoglutarate => Carbon dioxide; enzyme: 2-oxoglutarate dehydrogenase E1 component; found in 1 microbe, among them Escherichia coli; source RHEA
D-gluconic acid => 2-Dehydro-D-gluconate; enzyme: Gluconate 2-dehydrogenase subunit 3; found in 3 microbes; source RHEA
Hydrogen Ion => NADP(+); enzyme: NADPH dehydrogenase; found in 39 microbes, among them Listeria welshimeri, Bacillus thuringiensis, thermodenitrificans, Bacillus cytotoxicus, amyloliquefaciens, Bacillus pumilus, Bacillus weihenstephanensis, Bacillus cereus, Listeria monocytogenes, Bacillus anthracis, Geobacillus sp. WCH70, Bacillus subtilis, Geobacillus kaustophilus, Bacillus licheniformis, Listeria innocua, acetobutylicum, Bacillus halodurans, Aspergillus flavus, Schizosaccharomyces pombe, Saccharomyces cerevisiae, Candida albicans, Saccharomyces pastorianus; source RHEA
alpha-Ketoisovaleric acid => Carbon dioxide; enzyme: 2-oxoisovalerate dehydrogenase subunit alpha; found in 15 microbes, among them Pseudomonas putida, Bacillus subtilis, Mycobacterium tuberculosis, Thermus thermophilus, Pseudomonas aeruginosa, Chaetomium thermophilum; source RHEA
Hydrogen Ion => FADH2; enzyme: Broad-specificity linear acyl-CoA dehydrogenase FadE5; found in 7 microbes, among them Mycobacterium tuberculosis, Mycobacterium smegmatis, Escherichia coli, Salmonella enterica, Yersinia pestis; source RHEA
beta-cyclopiazonate => alpha-cyclopiazonate; enzyme: Beta-cyclopiazonate dehydrogenase; found in 3 microbes, among them Aspergillus flavus, Aspergillus oryzae; source RHEA
NAD => Hydrogen Ion; enzyme: Dihydrolipoyl dehydrogenase; found in 54 microbes, among them Haloferax volcanii, Haloarcula marismortui, Halobacterium salinarum, Rhizobium etli, Bacillus subtilis, Vibrio parahaemolyticus, Chlorobaculum parvum, Chlamydia trachomatis, Pseudomonas putida, Staphylococcus aureus, Escherichia coli, Shigella flexneri, Geobacillus stearothermophilus, Pseudomonas fluorescens, Azotobacter vinelandii, Acholeplasma laidlawii, Haemophilus influenzae, Mycoplasma genitalium, Zymomonas mobilis, Ralstonia eutropha, Buchnera aphidicola, Mycobacterium bovis, Synechocystis sp. PCC 6803, Mycoplasma pneumoniae, Thermus scotoductus SA-01, Rhodobacter capsulatus, Mycobacterium tuberculosis, Mycobacterium leprae, Chlorobium tepidum, Corynebacterium glutamicum, Pseudomonas aeruginosa, Vibrio cholerae, Chlamydia muridarum, Chlamydia pneumoniae, Schizosaccharomyces pombe, Saccharomyces cerevisiae; source RHEA
D-Lactic acid => Pyruvic acid; enzyme: D-lactate dehydrogenase; found in 8 microbes, among them Archaeoglobus fulgidus, Anaerostipes hadrus, Escherichia coli, Bacillus subtilis; source RHEA
D-Lactic acid => Pyruvic acid; enzyme: D-lactate dehydrogenase; found in 1 microbe, among them Archaeoglobus fulgidus; source RHEA